Caption: KEGG analysis emphasized the differential gene expression of genes involved in a Trp-dependent auxin biosynthesis and b auxin signal transduction pathway
Paper: Auxin regulated metabolic changes underlying sepal retention and development after pollination in spinach. Mahpara Fatima, et al. BMC Plant Biol. 2021;21:166. PMC8022616, F2
Pathway figure: KEGG analysis emphasized the differential gene expression of genes involved in a Trp-dependent auxin biosynthesis and b auxin signal transduction pathway
